Pathway: L-tryptophan degradation via kynurenine pathway
Organism: Bacillus cereus (strain ATCC 14579 / DSM 31 / CCUG 7414 / JCM 2152 / NBRC 15305 / NCIMB 9373 / NCTC 2599 / NRRL B-3711)

Class: Amino-acid degradation

Sub-pathway: L-kynurenine from L-tryptophan
Step 2 of 2: Kynurenine formamidase, gene kynB (BC_2758), UniProt Q81CK1, EC 3.5.1.9
  N-formyl-L-kynurenine + H2O = L-kynurenine + formate + H(+) [RHEA:13009] PMID:14592712
  Cofactors: Zn(2+)
  Evidence for the pathway: curator inference (PMID:14592712)
